Isolated congenital nail clubbing
KEGG disease H01246
Also called: Isolated congenital digital clubbing
Category: Congenital malformation

Isolated congenital nail clubbing (ICNC) is a rare autosomal recessive disorder characterised by enlargement of the terminal segments of fingers and toes with thickened nails due to proliferation of the connective tissues and abnormal function of the nail matrix. It has been reported that mutation in the HPGD gene underlies ICNC.

## Genes
  HPGD (15-hydroxyprostaglandin dehydrogenase)

## Classification
  Human diseases in ICD-11 classification > 20 Developmental anomalies > Structural developmental anomalies primarily affecting one body system > Structural developmental anomalies of the skeleton > Congenital deformities of fingers or toes > LB80  Congenital deformities of fingers

## Cross-references
  ICD-11: LB80.1
  MeSH: D010004
  OMIM: 119900

## References
  Tariq M et al. Mutation in the HPGD gene encoding NAD+ dependent 15-hydroxyprostaglandin dehydrogenase underlies isolated congenital nail clubbing (ICNC). J Med Genet 46:14-20 (2009) doi:10.1136/jmg.2008.061234
